Pathway figure: Tentative model of the mechanistic function of the A
Paper: The Aspergillus giganteus antifungal protein AFPNN5353 activates the cell wall integrity pathway and perturbs calcium homeostasis. Ulrike Binder, et al. BMC Microbiol. 2011;11:209-209. PMC3197501, F7
Possible Homo sapiens genes, matched automatically to the figure's text: RHOA, AFP, RASA1, PRKCA

Caption: Tentative model of the mechanistic function of the A. giganteus antifungal protein AFPNN5353 on Aspergillus sp. The response against AFPNN5353 attack is mediated via PkcA/MpkA signalling and results in increased agsA transcription. However, the activity of the CWIP occurs independently from RhoA and so far unidentified RhoA-GAP effector molecules might contribute to the AFPNN5353 toxicity. Furthermore, AFPNN5353 leads to an immediate and significant increase of the [Ca2+]c resting level in the cell. The sustained perturbation of the Ca2+ homeostasis could lead to PCD [,]. The presence of elevated concentrations of extracellular Ca2+ counteracts the toxic effects of AFPNN5353 and improves the resistance of the target organism by decreasing the elevated [Ca2+]c resting level. Whereas cell wall remodelling via CWIP seems to be insufficient to counteract AFPNN5353 activity, the fortification of the cell wall by the induction of chsD expression might represent an adequate response to increase resistance [].
